Pathway: glycerophospholipid metabolism
Organism: Bifidobacterium longum subsp. infantis (strain ATCC 15697 / DSM 20088 / JCM 1222 / NCTC 11817 / S12)

Class: Membrane lipid metabolism

Member: Glycerol-3-phosphate dehydrogenase [NAD(P)+], gene gpsA (Blon_0319), UniProt B7GU03, EC 1.1.1.94
  dihydroxyacetone phosphate + NADH + H(+) => sn-glycerol 3-phosphate + NAD(+) [RHEA:11092]
  dihydroxyacetone phosphate + NADPH + H(+) => sn-glycerol 3-phosphate + NADP(+) [RHEA:11096]
  Location: Cytoplasm
  Function: Catalyzes the reduction of the glycolytic intermediate dihydroxyacetone phosphate (DHAP) to sn-glycerol 3-phosphate (G3P), the key precursor for phospholipid synthesis.
  Evidence for the pathway: by sequence model
